TRNA-queuosine biosynthesis in Rhodopseudomonas palustris (strain ATCC BAA-98 / CGA009)

Class: tRNA modification

Member: S-adenosylmethionine:tRNA ribosyltransferase-isomerase, gene queA (RPA2605), UniProt Q6N6L0, EC 2.4.99.17
  7-aminomethyl-7-carbaguanosine(34) in tRNA + S-adenosyl-L-methionine = epoxyqueuosine(34) in tRNA + adenine + L-methionine + 2 H(+) [RHEA:32155]
  Location: Cytoplasm
  Function: Transfers and isomerizes the ribose moiety from AdoMet to the 7-aminomethyl group of 7-deazaguanine (preQ1-tRNA) to give epoxyqueuosine (oQ-tRNA).
  Evidence for the pathway: by sequence model
Member: NADPH-dependent 7-cyano-7-deazaguanine reductase, gene queF (RPA2875), UniProt Q6N5U5, EC 1.7.1.13
  7-aminomethyl-7-carbaguanine + 2 NADP(+) = 7-cyano-7-carbaguanine + 2 NADPH + 3 H(+) [RHEA:13409]
  Location: Cytoplasm
  Evidence for the pathway: by sequence model
